ALPHA-D-GALACTOSYL-ETCETERA-GLUCOSAMINYL (cpd22256) in ModelSEED biochemistry

formula C20H34NO16R, charge 0; SMILES *O[C@@H]1O[C@H](CO)[C@@H](O[C@@H]2O[C@H](CO)[C@H](O)[C@H](O[C@H]3O[C@H](CO)[C@H](O)[C@H](O)[C@H]3O)[C@H]2O)[C@H](O)[C@H]1NC(C)=O

Synonyms: an alpha-D-galactosyl-(1,3)-beta-D-galactosyl-(1,4)-N-acetyl-D-glucosaminyl-R; an alpha-D-galactosyl-(1,3)-beta-D-galactosyl-(1,4)-N-acetyl-D-glucosaminyl-[glycoprotein]

MetaCyc ALPHA-D-GALACTOSYL-ETCETERA-GLUCOSAMINYL

Formed in:
- UDP-galactose + B-D-Gal-14-B-D-NAcGln-Glglycopeptides <=> UDP + H+ + ALPHA-D-GALACTOSYL-ETCETERA-GLUCOSAMINYL (rxn17531, EC 2.4.1.87)
- beta-D-Galactosyl-1,4-N-acetyl-D-glucosaminyl-glycoprotein + UDP-D-galactopyranose <=> UDP + H+ + ALPHA-D-GALACTOSYL-ETCETERA-GLUCOSAMINYL (rxn46532)